dinapsoline
Rattus norvegicus, Comparative Toxicogenomics Database, MeSH C097827

Interactions in context:
- dinapsoline binds to and results in increased activity of DRD1 protein (PMID 15075630)
